# class a rhodopsin peptide galanin
Organism: Homo sapiens
Source: GPCRdb, functional category of intercellular communication
Parent category: receptor

Members (3):
GALR1, GALR2, GALR3